Curated chemical-gene interactions, Comparative Toxicogenomics Database
Organism: Uraba lugens

Effects on cell and tissue processes:
- the compound results in increased olfactory behavior, in Sensilla, Olfactory Receptor Neurons (PMID 25937382)
- [the compound results in increased sensory perception of chemical stimulus] which results in increased positive regulation of neuronal action potential, in Sensilla, Olfactory Receptor Neurons (PMID 25937382)
- the compound results in increased sensory perception of chemical stimulus, in Sensilla, Olfactory Receptor Neurons (PMID 25937382)

Compound: beta-farnesene (MeSH C062671)
